Organism: Bos taurus
Type: enzyme
General function: Involved in ATP-activated inward rectifier potassium ch

Associated metabolites
Potassium

Protein: Potassium inwardly-rectifying channel J8 (gene KCNJ8, UniProt Q2KHY6, BMDBP02661)